Organism: Chironomus tentans OX=7153
Source: iPTMnet
Note: the organism is that of the substrates

Substrates (phosphorylation sites) (1):
- Q23794: S4 (UniProt); PMID 9341202

Enzyme: CDC2
